A drug

## Properties
- Formula: C21H15ClF3NO2
- Exact mass: 405.0743
- Mol weight: 405.79

## Efficacy
- Phosphodiesterase IV inhibitor

## Targets
- PDE4D

## Pathways of the targets
- cAMP signaling pathway (hsa04024)

The drug described above: Zatolmilast (USAN)
KEGG drug D12173

## Classification
- Target-based classification of drugs > Enzymes > Hydrolases (EC3) > Phosphodiesterases > PDE4D

## Comment
- Primarily for the treatment of cognitive disorders such as Alzheimer's disease and fragile X syndrome

## Cross-references
- CAS: 1606974-33-7
- PubChem: 497620586
- PDB-CCD: KR7[PDBj]
